Metabolic pathway based on differentially expressed proteins at 22 hr
(Not) Keeping the stem straight: a proteomic analysis of maritime pine seedlings undergoing phototropism and gravitropism. Raul Herrera, et al. BMC Plant Biol. 2010;10:217-217. PMC3017815, F5

Metabolic pathway based on differentially expressed proteins at 22 hr. Enzymes recorded in this study are shown in numbers: 1, ATP synthase; 2, phosphoribulokinase hosphoribulokinase; 3, Rubisco activase; 4, Rubisco; 5, glyceraldehyde-3-phosphate dehydrogenase; 6, phosphoglycerate kinase; 7, phosphoglycerate mutase; 8, alanine aminotransferase; 9, pyruvate dehydrogenase; 10, fumarylacetoacetate. Full arrows (→) follows photosynthesis pathway. Dashed arrows (- - - - →) follows enzymes involved in glycolysis.
